Organism: Methylobacterium radiotolerans (strain ATCC 27329 / DSM 1819 / JCM 2831 / NBRC 15690 / NCIMB 10815 / 0-1)

Sub-pathway: (S)-tetrahydrodipicolinate from L-aspartate
Step 3 of 4: 4-hydroxy-tetrahydrodipicolinate synthase, gene dapA (Mrad2831_1890), UniProt B1LTD9, EC 4.3.3.7
  L-aspartate 4-semialdehyde + pyruvate = (2S,4S)-4-hydroxy-2,3,4,5-tetrahydrodipicolinate + H2O + H(+) [RHEA:34171]
  Location: Cytoplasm
  Evidence for the pathway: by sequence model

Sub-pathway: LL-2,6-diaminopimelate from (S)-tetrahydrodipicolinate (succinylase route)
Step 3 of 3: Succinyl-diaminopimelate desuccinylase, gene dapE (Mrad2831_3149), UniProt B1M6P0, EC 3.5.1.18
  N-succinyl-(2S,6S)-2,6-diaminopimelate + H2O = (2S,6S)-2,6-diaminopimelate + succinate [RHEA:22608]
  Cofactors: Zn(2+), Co(2+)
  Evidence for the pathway: by sequence model

Pathway: L-lysine biosynthesis via DAP pathway (amino-acid biosynthesis) in Methylobacterium radiotolerans (strain ATCC 27329 / DSM 1819 / JCM 2831 / NBRC 15690 / NCIMB 10815 / 0-1).
